Compound: Carboxyifosfamide
KEGG compound C16557

[Properties]
Formula: C7H15Cl2N2O4P
Exact mass: 292.0146
Mol weight: 293.0848

[Reactions]
Aldoifosfamide <=> Carboxyifosfamide (R08292)

[Pathways]
Drug metabolism - cytochrome P450 (map00982)

[Cross-references]
CAS: 53459-52-2
PubChem: 51090886
ChEBI: 80564
NIKKAJI: J458.782K
